MNXR132025: reaction in the MetaNetX namespace

Reaction: pool = Caspase-9 cleaved
Not balanced or not checked.
Compounds:
- pool (MNXM162314; sabiorkM:26534)
- Caspase-9 cleaved (MNXM162941; sabiorkM:28795)

The same reaction in each source database:
- SABIO-RK 13410: Caspase-9 cleaved = pool
